Duox2 (MGI:MGI:3036280)
GO-CAM causal activity model. Organism: Mus musculus.

Annotated activities:
- Duox2 acts causally upstream of or within hormone metabolic process [mutant phenotype: PMID 17440044]
- Duox2 acts causally upstream of or within inner ear development (results in development of inner ear) [mutant phenotype: PMID 17440044]
- Duox2 acts causally upstream of or within thyroid gland development (results in development of thyroid gland) [mutant phenotype: PMID 17440044]
- Duox2 acts causally upstream of or within multicellular organism growth [mutant phenotype: PMID 17440044]
- Duox2 acts causally upstream of or within thyroid hormone metabolic process [mutant phenotype: PMID 17440044]
- Duox2 acts causally upstream of or within adenohypophysis morphogenesis [mutant phenotype: PMID 17440044]
- Duox2 acts causally upstream of or within bone mineralization [mutant phenotype: PMID 17440044]
- Duox2 acts causally upstream of or within fertilization [mutant phenotype: PMID 17440044]